Pathway figure: Contact activation system and vascular factors as alternative targets for Alzheimer's disease therapy
Paper: The contact activation system and vascular factors as alternative targets for Alzheimer's disease therapy. Pradeep K. Singh, et al. Res Pract Thromb Haemost. 2021 May;5(4):e12504. PMC8105157, F1

Caption: Activation of the contact system induces thrombotic and inflammatory pathways in Alzheimer's disease (AD). Activation of coagulation factor XII (FXII) by Aβ42 can trigger the intrinsic clotting pathway as well as an inflammatory pathway. A, Intrinsic clotting occurs when activated FXII (FXIIa) activates factor XI (FXI) to FXIa. Eventually, prothrombin is cleaved to thrombin, which cleaves fibrinogen into fibrin. Aβ42 can interact with fibrinogen, and fibrin clots formed in the presence of Aβ42 are resistant to degradation. These resistant blood clots can increase the incidence of vessel occlusion, leading to microinfarcts, blood‐brain barrier (BBB) damage, and inflammation. Extravasated fibrin(ogen) can also induce cerebral inflammation. B, FXIIa cleaves prekallikrein (PK) to generate kallikrein. The proinflammatory peptide, bradykinin, is released upon high molecular weight kininogen (HK) cleavage by kallikrein. Bradykinin can induce vasodilation, edema, inflammation, and BBB damage. HK is essential for normal operation of both thrombotic and inflammatory pathways of the contact system, as PK and FXI need to bind HK to be activated by FXIIa
